Pathway figure: Dysregulated expression of claudins in cancer
Paper: Dysregulated expression of claudins in cancer. Jian Li. Oncol Lett. 2021 Sep;22(3):641. PMC8298996, F2

Caption: Physiological functions of claudins. a, TJ assembly: Close apposition of adjacent plasma membranes where TJ strands are formed by claudins. b, The ‘pore’ pathway: Solutes or ions pass through a paracellular channel determined by the charged residue status in the first ECL (ECL1) of claudins. c, The ‘leak’ pathway, in which solutes supposedly pass through the paracellular space, dependent on the breaking and reorganization of claudin strands. d, Fence function: Proteins and lipids in the exoplasmic leaflet cannot freely diffuse across claudin strands. e, Signaling transduction: Claudins mainly function as inhibitory factors and retain signaling molecules in the submembrane compartment. f, Claudins outside TJs always associate with other molecules to engage in cell-ECM interactions and signal transduction. TJ, tight junction; ECM, extracellular matrix; ECL, extraceullar loop.
